FNBP1: pathway-derived functional interactions
Reactome functional interaction network. Organism: Homo sapiens.

- FNBP1 is acted on by [expression control] CTCF, STAT3.
- FNBP1 is functionally linked, without direction, to [same complex, shared input] AAK1, ACTR2, ACTR3, ADRB2, AGFG1, AMPH, AP2A1, AP2A2, AP2B1, AP2M1, AP2S1, APOB, AREG, ARPC1A, ARPC2, ARPC3, ARPC4, ARPC5, ARRB1, ARRB2, AVP, AVPR2, BIN1, BTC, CBL, CD3D, CD3G, CD4, CDC42, CFTR, CHRM2, CLTA, CLTB, CLTC, CLTCL1, CTTN, DAB2, DNAJC6, DNM2, DVL2, EGF, EGFR, EPGN, EPN1, EPN2, EPS15, EPS15L1, EREG, FNBP1L, FZD4, GAK, GAPVD1, GRB2, HBEGF, HGS, HIP1, HIP1R, HSPA8, IGF2R, IL7R, ITSN1, KIAA0319, LDLR, LDLRAP1, LRP2, M6PR, NECAP1, OCRL, PACSIN2, PICALM, RAB5A, REPS1, REPS2, RND2, RPS27A, SCARB2, SGIP1, SH3GL2, SH3KBP1, SLC18A3, SLC2A8, SNX9, STAM, STAM2, STON2, SYNJ1, SYNJ2, SYT1, SYT2, SYT9, TF, TFRC, TGFA, TGOLN2, TRIP10, UBA52, UBB, UBC, VAMP2, VAMP3, VAMP4, VAMP7, VAMP8, WASL, WNT5A.
- FNBP1 is functionally linked, without direction, to [shared input] FCHO1, FCHO2, PIK3C2A.